9,10-anthraquinone
Homo sapiens, Comparative Toxicogenomics Database, MeSH C042834

9,10-anthraquinone analog results in decreased expression of protein:
- BCL2, BCL2L1, CCND1, CCND2, PTGS2 (PMID 26915975)

9,10-anthraquinone analog results in increased expression of protein:
- BAD, BAX, BCL2L11 (PMID 26915975)

9,10-anthraquinone analog results in increased expression of mRNA:
- BAX, CASP3 (PMID 26915975)

9,10-anthraquinone analog results in decreased expression of mRNA:
- BCL2, PTGS2 (PMID 26915975)

9,10-anthraquinone analog results in increased activity of protein:
- CASP3, CASP9 (PMID 26915975)

9,10-anthraquinone results in increased expression of mRNA:
- CCL5 (PMID 23333790)

Interactions in context:
- 9,10-anthraquinone analog results in decreased expression of and results in decreased phosphorylation of AKT1 protein (PMID 26915975)

Effects on cell and tissue processes:
- 9,10-anthraquinone analog results in increased apoptotic DNA fragmentation, in Colon, Cell Line, Tumor (PMID 26915975)
- 9,10-anthraquinone analog results in decreased cell population proliferation, in Colon, Cell Line, Tumor (PMID 26915975)
- 9,10-anthraquinone analog results in increased negative regulation of mitotic cell cycle, in Colon, Cell Line, Tumor (PMID 26915975)
